Ligand: colony stimulating factor 3 (GCSF)
Organism: Homo sapiens

Receptors in cell-cell communication lists:
CSF3R (Granulocyte colony-stimulating factor receptor): listed by Kirouac 2010